potassium channel subfamily K member 2
KEGG ortholog K04913
Symbol: KCNK2, K2P2.1

Pathways
  cAMP signaling pathway (map04024)
  Adrenergic signaling in cardiomyocytes (map04261)
  Cortisol synthesis and secretion (map04927)
  Cushing syndrome (map04934)
  Gastric acid secretion (map04971)

Functional classification
  KEGG Orthology (KO) > Brite Hierarchies > Protein families: signaling and cellular processes > Ion channels
  Ion channels > Voltage-gated cation channels > Potassium channel, two-pore domain (K2P)

Genes in model organisms
  Homo sapiens (human): KCNK2
  Mus musculus (house mouse): Kcnk2
  Rattus norvegicus (rat): Kcnk2
  Danio rerio (zebrafish): kcnk2a, kcnk2b

Cross-references
  GO: 0022841
  TC: 1.A.1.9.1

References
  Bockenhauer D et al. KCNK2: reversible conversion of a hippocampal potassium leak into a voltage-dependent channel. Nat Neurosci 4:486-91 (2001) doi:10.1038/87434
  Meadows HJ et al. Cloning, localisation and functional expression of the human orthologue of the TREK-1 potassium channel. Pflugers Arch 439:714-22 (2000) doi:10.1007/s004249900235
